Ortholog: F-type H+/Na+-transporting ATPase subunit beta
KEGG ortholog K02112
Symbol: ATPF1B, atpD
EC: 7.1.2.2, 7.2.2.1

Pathways
  Oxidative phosphorylation (map00190)
  Photosynthesis (map00195)
  Metabolic pathways (map01100)

Modules
  F-type ATPase, prokaryotes and chloroplasts (M00157)

Functional classification
  KEGG Orthology (KO) > Brite Hierarchies > Protein families: metabolism > Photosynthesis proteins
  Enzymes > 7. Translocases > 7.1  Catalysing the translocation of protons > 7.1.2  Linked to the hydrolysis of a nucleoside triphosphate > 7.1.2.2  H+-transporting two-sector ATPase
  Enzymes > 7. Translocases > 7.2  Catalysing the translocation of inorganic cations > 7.2.2  Linked to the hydrolysis of a nucleoside triphosphate > 7.2.2.1  Na+-transporting two-sector ATPase
  Photosynthesis proteins > Photosystem and electron transport system > F-type ATPase [OT]

Genes in model organisms
  Arabidopsis thaliana (thale cress): atpB
  Escherichia coli K-12 MG1655: atpD
  Bacillus subtilis subsp. subtilis 168: atpD
  Oryza sativa japonica (Japanese rice): 112938260, atpB
  Mycobacterium tuberculosis H37Rv: atpD
  Pseudomonas aeruginosa PAO1: atpD
  Synechocystis sp. PCC 6803: atpB

Cross-references
  COG: COG0055
  GO: 0046933 0046961 0046962
  TC: 3.A.2.1

References
  Kanazawa H et al. Nucleotide sequence of the genes coding for alpha, beta and gamma subunits of the proton-translocating ATPase of Escherichia coli. Biochem Biophys Res Commun 103:604-12 (1981) PMID:6277310
